# AcnR regulon

Organism: Actinosynnema mirum DSM 43827
Source: RegPrecise 3
Regulator type: Transcription factor
Regulation mode: repressor
Size: 3 genes in 3 operons
Method: comparative genomics reconstruction; positions are relative to the first gene's start codon

Regulated operons:
- icd. Site: CAGTACGCTTGTCCTG at -48 (score 5.8). Genes: icd (Amir_6478): Isocitrate dehydrogenase [NADP] (EC 1.1.1.42).
- acnR. Site: CAATCCGTACGTACTG at -53 (score 4.1). Genes: acnR (Amir_2120): Aconitase gene transcriptional regulator AcnR, TetR family.
- acnA. Site: CAGGACACGCGTACTG at -103 (score 5.8). Genes: acnA (Amir_2132): Aconitate hydratase (EC 4.2.1.3).

Biological process: Tricarboxylic acid cycle
Effector: Citrate
Regulator family: TetR
Regulator locus tag: Amir_2120
Regulog: AcnR - Frankineae/Propionibacterineae/Pseudonocardiaceae
